Relations of Homo sapiens D-ribulose in Recon X, through Pathway Commons
The pairs below are inferred automatically from reactions and complexes. Any citations are for those, not for the pair itself.

D-ribulose is used to produce alpha-D-ribofuranose 5-phosphate [PMID 15234337].